2-methylserine
Mus musculus, Comparative Toxicogenomics Database, MeSH C035563

Effects on cell and tissue processes:
- [Tretinoin affects amino acid metabolic process] which results in increased abundance of 2-methylserine, in Fetus, Palate (PMID 37278767)
